cloquintocet-mexyl
Caenorhabditis elegans, Comparative Toxicogenomics Database, MeSH C514515

Effects on cell and tissue processes:
- cloquintocet-mexyl results in decreased hatching, in Ovum (PMID 26987796)
